mmu-miR-497a-5p
Mus musculus, miRTarBase

Content: experimentally tested microRNA to target interactions; genes are those of the organism named

Repressed targets with strong evidence (6):
- Bcl2 (B cell leukemia/lymphoma 2): Luciferase reporter assay, Western blot (site GAAUAAGAAACCCUGUGCUGCUA, GAAUAAGAAACCCUGUGGCCCUA); PMID 20053374
- Bcl2l2 (BCL2-like 2): Luciferase reporter assay, Western blot (site CCAAGGUGCUAACAUUGCUGCUC, CCAAGGUGCUAACAUUGGCCCUC); PMID 20053374
- Ccnd2 (cyclin D2): Luciferase reporter assay; PMID 26567220
- Ccne1 (cyclin E1): Luciferase reporter assay; PMID 26567220
- Eln (elastin): Luciferase reporter assay, Microarray, Western blot; PMID 21305018
- Reck (reversion-inducing-cysteine-rich protein with kazal motifs): qRT-PCR, Western blot; PMID 28098218

Weak evidence from HITS-CLIP, PMID 19536157 (2):
Bicd1, Irgq

Weak evidence from HITS-CLIP, PMID 21258322 (15):
Bcl11b, Dhdh, Tacc1, Mapkap1, Lpcat2b, Trim2, Klc1, Fbxo21, Nucleolin, Bri3bp, Armcx6, Idua, Fgd4, Pacsin2, Tifab

Weak evidence from HITS-CLIP, PMID 23597149 (6):
- Angel1 (angel homolog 1)
- Ddx19b (DEAD box helicase 19b)
- Itgav (integrin alpha V)
- Pomk (protein-O-mannose kinase)
- Sorcs2 (sortilin-related VPS10 domain containing receptor 2)
- Spsb4 (splA/ryanodine receptor domain and SOCS box containing 4)

Weak evidence from HITS-CLIP, PMID 25083871 (3):
- Erlin2 (ER lipid raft associated 2)
- Creb5 (cAMP responsive element binding protein 5)
- Rnf168 (ring finger protein 168)
